hydroxycarboxylic acid receptor 2/3
KEGG ortholog K08402
Symbol: HCAR2_3, GPR109

Pathways:
* cAMP signaling pathway (map04024)

Functional classification:
* KEGG Orthology (KO) > Brite Hierarchies > Protein families: signaling and cellular processes > G protein-coupled receptors
* G protein-coupled receptors > Rhodopsin family > Others > Hydroxy-carboxylic acid

Genes in model organisms:
* Homo sapiens (human): HCAR2, HCAR3
* Mus musculus (house mouse): Hcar2
* Rattus norvegicus (rat): Hcar2
* Danio rerio (zebrafish): hcar1-2, hcar1-3, hcar1-1

Cross-references:
* GO: 0070553

References:
* Kostylina G et al. Neutrophil apoptosis mediated by nicotinic acid receptors (GPR109A). Cell Death Differ 15:134-42 (2008) doi:10.1038/sj.cdd.4402238
* Wise A et al. Molecular identification of high and low affinity receptors for nicotinic acid. J Biol Chem 278:9869-74 (2003) doi:10.1074/jbc.M210695200
